Relations of Homo sapiens SOAT1 in HumanCyc, through Pathway Commons
The pairs below are inferred automatically from reactions and complexes. Any citations are for those, not for the pair itself.

SOAT1 catalyses a step that follows the step catalysed by ACSBG1 [PMID 9020103, 9857049]; ACSBG2 [PMID 9020103, 9857049]; ACSL1 [PMID 9020103, 9857049, 10548543]; ACSL3 [PMID 9020103, 9857049]; ACSM3 [PMID 9020103]; ACSM4 [PMID 9020103]; ACSM5 [PMID 9020103]; ACSM6 [PMID 9020103]; CPT1A [PMID 9020103, 9691089, 9857049]; CPT1B [PMID 9020103, 9344464, 9857049]; CPT1C [PMID 9020103, 9857049]; CPT2 [PMID 1528846, 9020103, 9857049]; DHCR24 [PMID 6833883, 8049197, 8407899, 9020103, 9756920, 9857049 and 11 more]; DHCR7 [PMID 8049197, 8407899, 9020103, 9465114, 9634533, 9653161 and 11 more]; FADS1 [PMID 9020103, 10601301]; FADS6 [PMID 9020103]; SCD [PMID 9020103]; SCD5 [PMID 9020103]; SLC27A2 [PMID 9020103, 9857049, 10198260].
SOAT1 catalyses a step that precedes the step catalysed by AACS [PMID 7061490, 8049197, 8407899, 9020103, 9756920, 9857049 and 9 more]; ABHD14B [PMID 9020103, 9857049, 31478652]; ACAA1 [PMID 6766863, 8407899, 8584017, 9020103, 9857049, 11330072 and 1 more]; ACAA2 [PMID 8407899, 8584017, 9020103, 9857049, 15850387, 18371312]; ACAT1 [PMID 5725512, 8407899, 8584017, 9020103, 9857049, 15850387 and 1 more]; ACAT2 [PMID 8407899, 8584017, 9020103, 9857049, 15733928, 15850387]; ACLY [PMID 1371749, 2295639, 8049197, 8407899, 9020103, 9756920 and 13 more]; ACSBG1 [PMID 8049197, 8407899, 9020103, 9756920, 9857049, 10438503 and 6 more]; ACSBG2 [PMID 8049197, 8407899, 9020103, 9756920, 9857049, 10438503 and 9 more]; ACSF3 [PMID 9020103, 9857049, 21846720]; ACSL1 [PMID 1531127, 8049197, 8407899, 9020103, 9756920, 9784915 and 11 more]; ACSL3 [PMID 1531127, 8049197, 8407899, 9020103, 9756920, 9784915 and 15 more]; ACSL6 [PMID 8049197, 8407899, 9020103, 9756920, 9857049, 10438503 and 7 more]; ACSM1 [PMID 9020103, 9857049, 10434065, 11470804]; ACSM3 [PMID 9020103, 9857049]; ACSM4 [PMID 9020103, 9857049]; ACSM5 [PMID 9020103, 9857049]; ACSM6 [PMID 9020103, 9857049]; ACSS1 [PMID 9020103, 9857049]; ACSS2 [PMID 8049197, 8407899, 9020103, 9756920, 9857049, 10438503 and 6 more]; ACSS3 [PMID 9020103, 9857049]; ALDH1B1 [PMID 9020103, 9857049]; ALDH3A1 [PMID 6884990, 8407899, 9020103, 9857049, 12810727, 15850387]; ALDH3B1 [PMID 6884990, 8407899, 9020103, 9857049, 12810727, 15850387]; ALDH3B2 [PMID 6884990, 8407899, 9020103, 9857049, 12810727, 15850387].
SOAT1 catalyses a step that precedes the step catalysed by ALDH6A1 [PMID 1527093, 9020103, 9857049, 10947204]; BCKDHA [PMID 2365818, 3718468, 9020103, 9621512, 9857049]; BCKDHB [PMID 2365818, 3718468, 9020103, 9621512, 9857049]; CPT1A [PMID 44, 3955080, 7551818, 7977144, 8214594, 8407899 and 33 more]; CPT1B [PMID 44, 3955080, 7551818, 7977144, 8214594, 8407899 and 33 more]; CPT1C [PMID 44, 3955080, 7551818, 7977144, 8214594, 8407899 and 32 more]; CPT2 [PMID 44, 1528846, 3955080, 7551818, 7977144, 8214594 and 33 more]; DBT [PMID 2365818, 3718468, 9020103, 9621512, 9857049]; DHTKD1 [PMID 9020103, 9857049, 23141293]; DLD [PMID 2365818, 3718468, 9020103, 9621512, 9857049]; HADHB [PMID 7639525, 8407899, 8584017, 9020103, 9857049, 15850387]; SCP2 [PMID 9020103, 9857049, 10706581]; SLC27A2 [PMID 8049197, 8407899, 9020103, 9756920, 9784915, 9857049 and 16 more]; SLC27A4 [PMID 9, 2009, 8407899, 9020103, 9857049, 10518211 and 8 more]; SLC27A5 [PMID 6639941, 8049197, 8407899, 9020103, 9756920, 9857049 and 12 more].
SOAT1 controls consumption of arachidonoyl-CoA(4-) [PMID 9020103]; cholesterol [PMID 8049197, 8407899, 9020103, 9756920, 9857049, 10438503 and 4 more]; linoleoyl-CoA(4-) [PMID 9020103]; long-chain fatty acyl-CoA [PMID 9020103, 9857049]; oleoyl-CoA(4-) [PMID 9020103]; palmitoyl-CoA(4-) [PMID 9020103]; stearoyl-CoA(4-) [PMID 9020103].
SOAT1 controls production of cholesteryl arachidonate [PMID 9020103]; cholesteryl linoleate [PMID 9020103]; cholesteryl oleate [PMID 9020103]; cholesteryl palmitate [PMID 9020103]; cholesteryl stearate [PMID 9020103]; coenzyme A(4-) [PMID 8049197, 8407899, 9020103, 9756920, 9857049, 10438503 and 4 more].